# Rv1395 regulon

Organism: Mycobacterium tuberculosis H37Rv
Source: Abasy Atlas

Activated targets (1):
- Rv1395, HTH-type transcriptional regulator: weak evidence

Targets with no stated sign (3):
- Rv1870c, hypothetical protein: weak evidence
- pks6, membrane bound polyketide synthase: weak evidence
- Rv3479, transmembrane protein: weak evidence

Regulator gene: HTH-type transcriptional regulator
